Organism: Homo sapiens
Source: OmniPath, functional category of intercellular communication

Members (122):
- ACE, ACP4, ADAM10, ADAM11, ADAM12, ADAM17, ADAM18, ADAM19, ADAM2, ADAM20, ADAM21, ADAM22, ADAM23, ADAM28, ADAM29, ADAM32, ADAM33, ADAM7, ADAM8, ADAM9, ADCY2, ADCY3, ADCY5, ADCY6, ADCY7, ADCY9, ANPEP, ART3, BACE1, BACE2, CA12, CA14, CA4, CALHM2, CALHM5, CD38, CEMIP2, CORIN, CPD, CPM, CPO, CYBB, DPEP1, DPEP2, DPEP3, DUOX1, DUOX2, ECE1, ECE2, ECEL1
- ENPEP, ENPP1, ENPP2, ENPP3, ENPP4, ENPP5, ENPP6, ENPP7, ENTPD1, ENTPD3, ERVK-7, FOLH1, HPN, HTRA1, HYAL2, HYAL4, IDE, KEL, KL, LCT, LNPEP, LVRN, MANSC1, MEP1A, MEP1B, MME, MMEL1, MMP14, MMP15, MMP16, MMP17, MMP24, MMP25, NT5E, PHEX, PLPP1, PLPP2, PLPP3, PLPPR1, PLPPR4, PLPPR5, PRSS21, PRSS37, PRSS41, PRSS55, PRSS8, QSOX2, RHBDL2, SPAM1, ST14
- TMPRSS11A, TMPRSS11B, TMPRSS11D, TMPRSS11E, TMPRSS11F, TMPRSS12, TMPRSS13, TMPRSS15, TMPRSS2, TMPRSS4, TMPRSS5, TMPRSS6, TMPRSS7, TMPRSS9, TPO, TPSG1, TRHDE, TYR, UGT8, ZDHHC11, ZDHHC11B, ZDHHC5

Category: cell surface enzyme